Regulon: FruR2 regulon
Species: Acidovorax avenae subsp. citrulli AAC00-1
Database: RegPrecise 3
Biological process: Fructose utilization
Effector: Fructose-1-phosphate
Regulator family: LacI
Regulator locus tag: Aave_4253
Regulog: FruR2 - Comamonadaceae
Regulator type: Transcription factor
Regulation mode: repressor
Size: 4 genes in 2 operons
Method: comparative genomics reconstruction; positions are relative to the first gene's start codon

Regulated operons:
Operon fruB-fruK-fruA
  Sites: GCATGGTAACGATTCCATGA at -225 (score 4); GTCTGGAATCGATACCAAAT at -35 (score 4.3)
  fruB (Aave_4252): PTS system, fructose-specific IIA component (EC 2.7.1.69) / Phosphotransferase system, phosphocarrier protein HPr / Phosphoenolpyruvate-protein phosphotransferase of PTS system (EC 2.7.3.9)
  fruK (Aave_4251): 1-phosphofructokinase (EC 2.7.1.56)
  fruA (Aave_4250): PTS system, fructose-specific IIB component (EC 2.7.1.69) / PTS system, fructose-specific IIC component (EC 2.7.1.69)
Operon fruR2
  Sites: ATTTGGTATCGATTCCAGAC at -206 (score 4.3); TCATGGAATCGTTACCATGC at -16 (score 4)
  fruR2 (Aave_4253): Transcriptional regulator for fructose utilization, LacI family
